Chkb, choline kinase beta (Mus musculus)
========================================

Lipid-related gene in the LIPID MAPS Proteome Database (LMP001478). Gene ID 12651. UniProt O55229.

Synonyms: Chetk; Chkl; Ck; Ck/Ek; Ck/Ek-beta; Ckb; Ckekb; Ek
Map Location: 15 E3 15
EC Number: 2.7.1.32
Catalytic Activity: ATP + choline = ADP + phosphocholine.
Catalytic Activity: ATP + ethanolamine = ADP + O- phosphoethanolamine.
Disease: Note=Defects in Chkb are a cause of rostrocaudal muscular dystrophy (rmd). The disease is characterized by rapidly progressive muscular dystrophy and neonatal forelimb bone deformity. The dystrophy is only evident in skeletal muscle tissues in an unusual rostral-to-caudal gradient. {ECO:0000269 PubMed:16371353}.
Disruption Phenotype: Hindlimb muscular dystrophy. Hindlimb skeletal muscle tissue exhibits impaired phosphatidylcholine biosynthesis and increased phosphatidylcholine catabolism, with concomitant accumulation of choline. Mitochondria are abnormally large and exhibit decreased inner membrane potential. {ECO:0000269 PubMed:19236939}.
Function: Has a key role in phospholipid biosynthesis. Catalyzes the first step in phosphatidylethanolamine biosynthesis. Phosphorylates ethanolamine, and can also act on choline (in vitro). Has higher activity with ethanolamine. May not significantly contribute to in vivo phosphatidylcholine biosynthesis (By similarity). {ECO:0000250}.
Pathway: Phospholipid metabolism; phosphatidylethanolamine biosynthesis; phosphatidylethanolamine from ethanolamine: step 1/3.
Similarity: Belongs to the choline/ethanolamine kinase family. {ECO:0000305}.
Subunit: Homodimer, and heterodimer with CHKA. {ECO:0000269 PubMed:16490392}.
Tissue Specificity: Expressed ubiquitously with the highest level in testis.
GO function: ATP binding (IEA); choline kinase activity (ISS); ethanolamine kinase activity (IEA)
GO process: CDP-choline pathway (IMP); muscle organ development (IMP); phosphatidylcholine biosynthetic process (IMP); phosphatidylethanolamine biosynthetic process (ISS)
Domains: Protein kinase-like domain